F25E2.3, Protein F25E2.3 (Caenorhabditis elegans)
=================================================

Lipid-related gene in the LIPID MAPS Proteome Database (LMP007808). Gene ID 180429. UniProt Q19781.

Synonyms: CELE_F25E2.3
GO function: acyl-CoA hydrolase activity (IEA)
GO process: acyl-CoA metabolic process (IEA)
Domains: Acyl-CoA thioesterase; HotDog domain